Regulon: PdxR regulon
Species: Bordetella avium 197N
Database: RegPrecise 3
Biological process: Pyridoxine/pyridoxal homeostasis
Regulator family: GntR/MocR
Regulator locus tag: BAV1500
Regulog: PdxR - Alcaligenaceae
Regulator type: Transcription factor
Size: 1 genes in 1 operons
Method: comparative genomics reconstruction; positions are relative to the first gene's start codon

Regulated operons:
- PF03594. Site: AATTGGCCGG-(13)-AAATGGATGG-(6)-CAGTCCATTT at -109 (score 13.6). Genes: PF03594 (BAV1501): Putative pyridoxine transport protein.
